WNT8A (wingless-type MMTV integration site family, member 8A)
Signalling relations curated in SPIKE. Organism: Homo sapiens.

- Member of: WNT (family)